Receptor: Qrfprl
Organism: Mus musculus

Ligands in cell-cell communication lists:
1. Qrfp (Orexigenic neuropeptide QRFP): listed by Skelly 2018